MED10: pathway-derived functional interactions
Reactome functional interaction network. Organism: Homo sapiens.

- MED10 acts on and is inhibited (-) by [activation, inhibition] TGFB1, TNF, WNT1, WNT10B.
- MED10 inhibits (-) and is acted on by [activation, inhibition, same reaction] CEBPA.
- MED10 is acted on by [activation] AJUBA.
- MED10 is acted on by [expression control] ELF1, GABPA.
- MED10 is functionally linked, without direction, to [same complex, same reaction, shared input] CREBBP, HELZ2, MED1, NCOA1, NCOA2, NCOA6, RXRA.
- MED10 is functionally linked, without direction, to [same complex, shared input] ASH2L, CCNC, CDK8, DPY30, EP300, FAM120B, H3-3A, H3C1, H3C15, H4C1, KDM6A, KMT2D, MED12, MED13, MED14, MED15, MED16, MED17, MED20, MED23, MED24, MED25, MED26, MED27, MED30, MED31, MED4, MED6, MED7, MED8, NCOA3, NCOA4, PAGR1, PAXIP1, PPARG, PPARGC1A, PPARGC1B, RBBP5, THRAP3, WDR5.
- MED10 is functionally linked, without direction, to [same complex] CDK19, MED11, MED13L, MED18, MED19, MED21, MED22, MED28, MED29, MED9.
- MED10 is functionally linked, without direction, to [same reaction] CARM1, CCND3, CDK4, CEBPB, CHD9, EBF1, PPARA, SMARCD3, TBL1X, TBL1XR1, TGS1.
- MED10 is functionally linked, without direction, to [shared input] FABP4, HDAC3, NCOR1, NCOR2.
- MED10 is inhibited by (-) [inhibition] CDK5.